Organism: Homo sapiens
Modification: phosphorylation

Substrates and sites (the sources may list a subunit or partner of the modifying enzyme):
TP53: Ser15 [HPRD, PhosphoSite, REACH, RLIMS-P, SIGNOR, Sparser, phosphoELM; PMID 15175154, 15279777, 18332866, 18679436, 21701263, 28749708]
UPF1: Thr28 [PhosphoSite, REACH, RLIMS-P, SIGNOR, Sparser; PMID 21965535, 23356578, 25013172, 25535763, 29768215, 31329944, 32635561]; Ser1073 [PhosphoSite]; Ser1078 [PhosphoSite]; Ser1084 [PhosphoSite]; Ser1089 [PhosphoSite, SIGNOR; PMID 23356578]; Ser1096 [HPRD, PhosphoSite, phosphoELM]; Ser1107 [PhosphoSite, SIGNOR; PMID 23356578]; Ser1116 [HPRD, PhosphoSite, phosphoELM]; Ser1127 [PhosphoSite, REACH; PMID 25535763]

Enzyme: SMG1
Protein name: Serine/threonine-protein kinase SMG1